delta-hexachlorocyclohexane
Rattus norvegicus, Comparative Toxicogenomics Database, MeSH C086916

Delta-hexachlorocyclohexane results in decreased expression of mRNA:
- Fos (PMID 7534335)

Delta-hexachlorocyclohexane results in decreased expression of protein:
- Fos (PMID 7534335)

Interactions in context:
- [Hexachlorocyclohexane co-treated with alpha-hexachlorocyclohexane co-treated with beta-hexachlorocyclohexane co-treated with delta-hexachlorocyclohexane] results in increased activity of CAT protein (PMID 16046044)
- delta-hexachlorocyclohexane inhibits the reaction [3-Pyridinecarboxylic acid, 1,4-dihydro-2,6-dimethyl-5-nitro-4-(2-(trifluoromethyl)phenyl)-, Methyl ester results in increased expression of FOS mRNA] (PMID 7534335)
- delta-hexachlorocyclohexane inhibits the reaction [3-Pyridinecarboxylic acid, 1,4-dihydro-2,6-dimethyl-5-nitro-4-(2-(trifluoromethyl)phenyl)-, Methyl ester results in increased expression of FOS protein] (PMID 7534335)
- delta-hexachlorocyclohexane inhibits the reaction [Hexachlorocyclohexane results in increased expression of FOS mRNA] (PMID 1380685, 7534335)
- delta-hexachlorocyclohexane inhibits the reaction [Hexachlorocyclohexane results in increased expression of FOS protein] (PMID 7534335)
- delta-hexachlorocyclohexane inhibits the reaction [Pentylenetetrazole results in increased expression of FOS mRNA] (PMID 7534335)
- delta-hexachlorocyclohexane inhibits the reaction [Pentylenetetrazole results in increased expression of FOS protein] (PMID 7534335)
- [Hexachlorocyclohexane co-treated with alpha-hexachlorocyclohexane co-treated with beta-hexachlorocyclohexane co-treated with delta-hexachlorocyclohexane] results in increased activity of GSR protein (PMID 16046044)
- delta-hexachlorocyclohexane inhibits the reaction [Dihydrotestosterone binds to SHBG protein] (PMID 9171990)
